SSRP1 (Homo sapiens): relations recorded in PhosphoSitePlus

SSRP1 has its phosphorylation controlled by CSNK2A1 [PMID 15659405, 17287340, 21406692, 21712546, 23312004, 23749302 and 3 more].